MNXR163192: UDP-N-acetyl-beta-L-rhamnosamine dehydrogenase

Reaction: UDP-2-acetamido-2,6-dideoxy-beta-L-lyxo-4-hexulose (MNXM1094403) + NADH (MNXM10) = UDP-N-acetyl-beta-L-rhamnosamine (MNXM1094411) + NAD(+) (MNXM8)
Not balanced or not checked.

The same reaction in each source database:
- BiGG UDPARMNDH (UDP-N-acetyl-beta-L-rhamnosamine dehydrogenase): Nicotinamide adenine dinucleotide + UDP-N-acetyl-beta-L-rhamnosamine = H+ + Nicotinamide adenine dinucleotide - reduced + UDP-2-acetamido-2,6-dideoxy-beta-L-lyxo-4-hexulose
